A compound

[Properties]
* Formula: C8H10O
* Exact mass: 122.0732
* Mol weight: 122.16

[Reactions]
* Ethylbenzene + H2O <=> this compound + 2 H+ (R05495, EC 1.17.-.-)

The compound described above: 1-Phenylethanol
KEGG compound C07112
Also called: Methylphenyl carbinol; alpha-Methylbenzyl alcohol

[Cross-references]
* CAS: 98-85-1
* PubChem: 9323
* ChEBI: 669
* NIKKAJI: J3.224G
